Protective roles of IFNG and PD-L1 in the heart and the consequences of ICB
T cell checkpoint regulators in the heart. Nir Grabie, et al. Cardiovasc Res. 2019 Apr 15;115(5):869-877. PMC6452292, F2

The protective roles of IFN-γ and PD-L1 in the heart and the consequences of ICB. Normal myocardial cells in the healthy heart, including myocytes and EC, express only low levels of PD-L1 or Class II MHC (MHCII), but do express Class I MHC (MHCI). Given the high density of myocardial microvasculature, it is likely that effector T cells sporadically enter the uninflamed heart. If effector CD8+ CTL specific for heart antigens enter the myocardium, they can be activated by myocardial cells expressing the relevant peptide-MHC I antigens, and the CTL can kill those cells, as well as secrete IFN-γ. Myocardial cells nearby will respond to IFN-γ by upregulating expression of PD-L1 and Class II MHC. If additional heart antigen-specific CTLs see antigen presented by these PD-L1 expressing cells, their activation will be suppressed by PD-1 signalling, and damage by the CTL will be limited. In cancer patients treated with anti-PD-1 or anti-PD-L1 mAbs, CTL activation in the heart may not be suppressed, and CTL-mediated damage will be enhanced. This is despite more IFN-γ production by the CTL and induced PD-L1 on the heart cells. Furthermore, because MHC II is up-regulated, CD4+ Th cells specific for heart antigens that may enter the now inflamed myocardium can also be activated and will not be suppressed by the mAb-blocked PD-1 pathway. Th cells will promote inflammation and macrophage activation which appears to contribute significantly to the immunopathology of ICB-associated myocarditis.
